Curated chemical-gene interactions, Comparative Toxicogenomics Database (part 17 of 72)
Organism: Homo sapiens

- [Air Pollutants results in increased abundance of the compound] which results in increased expression of DDX17 mRNA (PMID 37586242)
- [Air Pollutants results in increased abundance of the compound] which results in decreased expression of DDX20 mRNA (PMID 37586242)
- [Air Pollutants results in increased abundance of the compound] which results in decreased expression of DDX21 mRNA (PMID 37586242)
- [Air Pollutants results in increased abundance of the compound] which results in decreased expression of DDX23 mRNA (PMID 37586242)
- [Vehicle Emissions results in increased abundance of the compound] which affects the expression of DDX3X mRNA (PMID 36877189)
- [Vehicle Emissions results in increased abundance of the compound] which results in increased expression of DDX3Y mRNA (PMID 36877189)
- [[Gasoline co-treated with Ethanol] results in increased abundance of [the compound co-treated with Polycyclic Aromatic Hydrocarbons]] which results in increased expression of DDX41 mRNA (PMID 29432896)
- [Air Pollutants results in increased abundance of the compound] which results in decreased expression of DDX46 mRNA (PMID 37586242)
- [Air Pollutants results in increased abundance of the compound] which results in decreased expression of DDX52 mRNA (PMID 37586242)
- [Air Pollutants results in increased abundance of the compound] which results in decreased expression of DDX55 mRNA (PMID 37586242)
- [Air Pollutants results in increased abundance of the compound] which results in increased expression of DDX59-AS1 mRNA (PMID 38156290)
- [Air Pollutants results in increased abundance of the compound] which results in decreased expression of DDX60 mRNA (PMID 37586242)
- [Air Pollutants results in increased abundance of the compound] which results in decreased expression of DECR1 mRNA (PMID 37586242)
- [[Gasoline co-treated with isobutyl alcohol] results in increased abundance of [the compound co-treated with Polycyclic Aromatic Hydrocarbons]] which results in decreased expression of DECR2 mRNA (PMID 29432896)
- oxidized-L-alpha-1-palmitoyl-2-arachidonoyl-sn-glycero-3-phosphorylcholine promotes the reaction [the compound affects the expression of DEDD2 mRNA] (PMID 17655762)
- the compound promotes the reaction [oxidized-L-alpha-1-palmitoyl-2-arachidonoyl-sn-glycero-3-phosphorylcholine affects the expression of DEDD2 mRNA] (PMID 17655762)
- [Vehicle Emissions results in increased abundance of the compound] which results in decreased expression of DEDD2 mRNA (PMID 36877189)
- [Air Pollutants results in increased abundance of the compound] which results in increased expression of DEF6 mRNA (PMID 37586242)
- [Vehicle Emissions results in increased abundance of the compound] which results in increased expression of DEF8 mRNA (PMID 36877189)
- [Air Pollutants results in increased abundance of the compound] which results in decreased expression of DEFA3 mRNA (PMID 38200189)
- [Air Pollutants results in increased abundance of the compound] which results in increased expression of DEFB103B mRNA (PMID 25847963)
- [Air Pollutants results in increased abundance of the compound] which affects the expression of DEFB4A protein (PMID 25847963)
- 2-methyl-2H-pyrazole-3-carboxylic acid (2-methyl-4-o-tolylazophenyl)amide inhibits the reaction [the compound results in decreased expression of DEFB4B mRNA] (PMID 28655636)
- [Air Pollutants results in increased abundance of the compound] which results in decreased expression of DEGS1 mRNA (PMID 37586242)
- [Air Pollutants results in increased abundance of the compound] which results in decreased expression of DEK mRNA (PMID 37586242)
- [[Gasoline co-treated with isobutyl alcohol] results in increased abundance of [the compound co-treated with Polycyclic Aromatic Hydrocarbons]] which results in decreased expression of DENND1A mRNA (PMID 29432896)
- [Air Pollutants results in increased abundance of the compound] which results in increased expression of DENND1C mRNA (PMID 37586242)
- [Air Pollutants results in increased abundance of the compound] which results in decreased expression of DENND2B mRNA (PMID 38156290)
- [Air Pollutants results in increased abundance of the compound] which results in increased expression of DENND2D mRNA (PMID 38156290)
- [Air Pollutants results in increased abundance of the compound] which affects the methylation of DENND3 gene (PMID 38723642)
- [Vehicle Emissions results in increased abundance of the compound] which results in increased expression of DENND4A mRNA (PMID 36877189)
- [Air Pollutants results in increased abundance of the compound] which results in decreased expression of DENND5A mRNA (PMID 37586242)
- [Air Pollutants results in increased abundance of the compound] which results in decreased expression of DENND6A mRNA (PMID 37586242)
- [Air Pollutants results in increased abundance of the compound] which results in decreased expression of DEPDC1 mRNA (PMID 37586242)
- [Air Pollutants results in increased abundance of the compound] which results in decreased expression of DEPDC1B mRNA (PMID 37586242, 38156290)
- [[Gasoline co-treated with Ethanol] results in increased abundance of [the compound co-treated with Polycyclic Aromatic Hydrocarbons]] which results in decreased expression of DEPDC1B mRNA (PMID 29432896)
- [Air Pollutants results in increased abundance of the compound] which results in decreased expression of DEPDC5 mRNA (PMID 38156290)
- [Air Pollutants results in increased abundance of the compound] which results in decreased expression of DEPDC7 mRNA (PMID 37586242)
- [Air Pollutants results in increased abundance of the compound] which results in decreased expression of DEPP1 mRNA (PMID 38156290)
- [Air Pollutants results in increased abundance of the compound] which results in decreased expression of DERA mRNA (PMID 37586242)
- [Air Pollutants results in increased abundance of the compound] which results in decreased expression of DERL2 mRNA (PMID 37586242)
- 2-methyl-2H-pyrazole-3-carboxylic acid (2-methyl-4-o-tolylazophenyl)amide inhibits the reaction [the compound results in increased expression of DESI2 mRNA] (PMID 28655636)
- [Air Pollutants results in increased abundance of the compound] which results in decreased expression of DET1 mRNA (PMID 37586242)
- [Air Pollutants results in increased abundance of the compound] which results in increased expression of DFFA mRNA (PMID 38156290)
- oxidized-L-alpha-1-palmitoyl-2-arachidonoyl-sn-glycero-3-phosphorylcholine promotes the reaction [the compound affects the expression of DFFA mRNA] (PMID 17655762)
- the compound promotes the reaction [oxidized-L-alpha-1-palmitoyl-2-arachidonoyl-sn-glycero-3-phosphorylcholine affects the expression of DFFA mRNA] (PMID 17655762)
- [Air Pollutants results in increased abundance of the compound] which results in decreased expression of DFFB mRNA (PMID 37586242)
- [[Gasoline co-treated with 1-Butanol] results in increased abundance of [the compound co-treated with Polycyclic Aromatic Hydrocarbons]] which results in decreased expression of DGCR6 mRNA (PMID 29432896)
- [Air Pollutants results in increased abundance of the compound] which results in increased expression of DGKA mRNA (PMID 37586242)
- [Air Pollutants results in increased abundance of the compound] which results in increased expression of DGKE mRNA (PMID 38156290)
- [Air Pollutants results in increased abundance of the compound] which results in increased expression of DGKQ mRNA (PMID 38156290)
- [Air Pollutants results in increased abundance of the compound] which results in decreased expression of DHCR24 mRNA (PMID 38156290)
- [Air Pollutants results in increased abundance of the compound] which results in increased expression of DHDH mRNA (PMID 38156290)
- [Air Pollutants results in increased abundance of the compound] which results in decreased expression of DHFR mRNA (PMID 37586242)
- [Air Pollutants results in increased abundance of the compound] which results in decreased expression of DHRS13 mRNA (PMID 38156290)
- [Air Pollutants results in increased abundance of the compound analog] which results in increased expression of DHRS2 mRNA (PMID 38156290)
- [Air Pollutants results in increased abundance of the compound] which results in increased expression of DHRS2 mRNA (PMID 38156290)
- [Air Pollutants results in increased abundance of the compound analog] which results in decreased expression of DHRS3 mRNA (PMID 38156290)
- [Vehicle Emissions results in increased abundance of the compound] which results in decreased expression of DHRS9 mRNA (PMID 36877189)
- [Air Pollutants results in increased abundance of the compound] which results in decreased expression of DHX15 mRNA (PMID 37586242)
- [Air Pollutants results in increased abundance of the compound] which results in decreased expression of DHX29 mRNA (PMID 37586242)
- [Vehicle Emissions results in increased abundance of the compound] which results in increased expression of DHX30 mRNA (PMID 36877189)
- [Air Pollutants results in increased abundance of the compound] which results in decreased expression of DHX33 mRNA (PMID 37586242)
- [Vehicle Emissions results in increased abundance of the compound] which results in increased expression of DHX35 mRNA (PMID 36877189)
- [Air Pollutants results in increased abundance of the compound] which results in decreased expression of DHX40 mRNA (PMID 37586242)
- 2-methyl-2H-pyrazole-3-carboxylic acid (2-methyl-4-o-tolylazophenyl)amide inhibits the reaction [the compound results in decreased expression of DIABLO mRNA] (PMID 28655636)
- [Air Pollutants results in increased abundance of the compound] which results in decreased expression of DIABLO mRNA (PMID 35653832)
- [Vehicle Emissions results in increased abundance of the compound] which results in increased expression of DIABLO mRNA (PMID 36877189)
- [Air Pollutants results in increased abundance of the compound] which results in decreased expression of DIAPH3 mRNA (PMID 37586242)
- [Vehicle Emissions results in increased abundance of the compound] which results in decreased expression of DICER1 mRNA (PMID 36877189)
- 2-methyl-2H-pyrazole-3-carboxylic acid (2-methyl-4-o-tolylazophenyl)amide inhibits the reaction [the compound results in decreased expression of DICER1-AS1 mRNA] (PMID 28655636)
- [Air Pollutants results in increased abundance of the compound] which results in decreased expression of DIMT1 mRNA (PMID 37586242)
- [Vehicle Emissions results in increased abundance of the compound] which results in decreased expression of DIMT1 mRNA (PMID 36877189)
- [Air Pollutants results in increased abundance of the compound] which results in decreased expression of DIO2 mRNA (PMID 36685853)
- [Vehicle Emissions results in increased abundance of the compound] which results in increased expression of DIP2A mRNA (PMID 36877189)
- [Air Pollutants results in increased abundance of the compound] which results in decreased expression of DIPK1A mRNA (PMID 38156290)
- [Air Pollutants results in increased abundance of the compound] which results in decreased expression of DIPK1B mRNA (PMID 38156290)
- [Air Pollutants results in increased abundance of the compound] which affects the methylation of DIRAS3 gene (PMID 38723642)
- [Air Pollutants results in increased abundance of the compound] which results in decreased expression of DIS3 mRNA (PMID 37586242)
- [Air Pollutants results in increased abundance of the compound] which results in decreased expression of DIS3L mRNA (PMID 37586242)
- [Vehicle Emissions results in increased abundance of the compound] which results in decreased expression of DISC1 mRNA (PMID 36877189)
- [Air Pollutants results in increased abundance of the compound] which results in decreased expression of DISP2 mRNA (PMID 38156290)
- [[Vehicle Emissions results in increased abundance of the compound] which co-treated with Allergens] results in increased expression of DKC1 mRNA (PMID 38851342)
- [Air Pollutants results in increased abundance of the compound analog] which results in decreased expression of DKK1 mRNA (PMID 38156290)
- [Air Pollutants results in increased abundance of the compound] which results in decreased expression of DKK1 mRNA (PMID 37586242, 38156290)
- [[Gasoline co-treated with 1-Butanol] results in increased abundance of [the compound co-treated with Polycyclic Aromatic Hydrocarbons]] which affects the expression of DKK1 mRNA (PMID 29432896)
- [[Gasoline co-treated with Ethanol] results in increased abundance of [the compound co-treated with Polycyclic Aromatic Hydrocarbons]] which results in decreased expression of DKK1 mRNA (PMID 29432896)
- [[Gasoline co-treated with isobutyl alcohol] results in increased abundance of [the compound co-treated with Polycyclic Aromatic Hydrocarbons]] which results in increased expression of DKK1 mRNA (PMID 29432896)
- [Gasoline results in increased abundance of [the compound co-treated with Polycyclic Aromatic Hydrocarbons]] which results in decreased expression of DKK1 mRNA (PMID 29432896)
- [Vehicle Emissions results in increased abundance of the compound] which results in decreased expression of DKK1 mRNA (PMID 38156290)
- [Air Pollutants results in increased abundance of the compound] which results in decreased expression of DKK3 mRNA (PMID 37586242)
- [Air Pollutants results in increased abundance of the compound] which results in decreased expression of DLAT mRNA (PMID 37586242)
- [Vehicle Emissions results in increased abundance of the compound] which results in increased expression of DLAT mRNA (PMID 36877189)
- [Air Pollutants results in increased abundance of the compound] which results in increased expression of DLC1 mRNA (PMID 38156290)
- oxidized-L-alpha-1-palmitoyl-2-arachidonoyl-sn-glycero-3-phosphorylcholine promotes the reaction [the compound affects the expression of DLC1 mRNA] (PMID 17655762)
- the compound promotes the reaction [oxidized-L-alpha-1-palmitoyl-2-arachidonoyl-sn-glycero-3-phosphorylcholine affects the expression of DLC1 mRNA] (PMID 17655762)
- [Air Pollutants results in increased abundance of the compound] which results in decreased expression of DLD mRNA (PMID 37586242)
- [Vehicle Emissions results in increased abundance of the compound] which results in decreased expression of DLD mRNA (PMID 36877189)
- [Air Pollutants results in increased abundance of the compound] which results in decreased expression of DLEU1 mRNA (PMID 37586242)
- [[Gasoline co-treated with 1-Butanol] results in increased abundance of [the compound co-treated with Polycyclic Aromatic Hydrocarbons]] which results in decreased expression of DLEU1 mRNA (PMID 29432896)
- [[Gasoline co-treated with Ethanol] results in increased abundance of [the compound co-treated with Polycyclic Aromatic Hydrocarbons]] which results in decreased expression of DLEU1 mRNA (PMID 29432896)
- [[Gasoline co-treated with isobutyl alcohol] results in increased abundance of [the compound co-treated with Polycyclic Aromatic Hydrocarbons]] which results in decreased expression of DLEU1 mRNA (PMID 29432896)
- [Gasoline results in increased abundance of [the compound co-treated with Polycyclic Aromatic Hydrocarbons]] which results in decreased expression of DLEU1 mRNA (PMID 29432896)
- [Vehicle Emissions results in increased abundance of the compound] which results in increased expression of DLG1 mRNA (PMID 36877189)
- Acetylcysteine inhibits the reaction [the compound results in decreased expression of DLG4 mRNA] (PMID 28153600)
- Acetylcysteine inhibits the reaction [the compound results in decreased expression of DLG4 protein] (PMID 27624276)
- Decitabine inhibits the reaction [the compound results in decreased expression of DLG4 protein] (PMID 27624276)
- Glutathione inhibits the reaction [the compound results in decreased expression of DLG4 mRNA] (PMID 28153600)
- Glutathione inhibits the reaction [the compound results in decreased expression of DLG4 protein] (PMID 27624276)
- S-Adenosylmethionine inhibits the reaction [the compound results in decreased expression of DLG4 protein] (PMID 27624276)
- [Air Pollutants results in increased abundance of the compound] which affects the methylation of DLGAP2 gene (PMID 35835166)
- [Air Pollutants results in increased abundance of the compound] which results in decreased expression of DLGAP5 mRNA (PMID 37586242, 38156290)
- [[Gasoline co-treated with Ethanol] results in increased abundance of [the compound co-treated with Polycyclic Aromatic Hydrocarbons]] which results in decreased expression of DLGAP5 mRNA (PMID 29432896)
- [Air Pollutants results in increased abundance of the compound analog] which results in decreased expression of DLK2 mRNA (PMID 38156290)
- [Air Pollutants results in increased abundance of the compound] which results in decreased expression of DLK2 mRNA (PMID 38156290)
- [Gasoline results in increased abundance of [the compound co-treated with Polycyclic Aromatic Hydrocarbons]] which results in increased expression of DLK2 mRNA (PMID 29432896)
- [Air Pollutants results in increased abundance of the compound analog] which results in decreased expression of DLL1 mRNA (PMID 38156290)
- [Air Pollutants results in increased abundance of the compound] which results in decreased expression of DLL1 mRNA (PMID 38156290)
- [[Gasoline co-treated with 1-Butanol] results in increased abundance of [the compound co-treated with Polycyclic Aromatic Hydrocarbons]] which results in increased expression of DLL1 mRNA (PMID 29432896)
- [[Gasoline co-treated with Ethanol] results in increased abundance of [the compound co-treated with Polycyclic Aromatic Hydrocarbons]] which results in increased expression of DLL1 mRNA (PMID 29432896)
- [Gasoline results in increased abundance of [the compound co-treated with Polycyclic Aromatic Hydrocarbons]] which results in increased expression of DLL1 mRNA (PMID 29432896)
- [Air Pollutants results in increased abundance of the compound] which results in decreased expression of DLX4 mRNA (PMID 38156290)
- [Air Pollutants results in increased abundance of the compound] which results in increased expression of DMBX1 mRNA (PMID 37586242)
- [Air Pollutants results in increased abundance of the compound] which results in increased expression of DMC1 mRNA (PMID 38156290)
- [Air Pollutants results in increased abundance of the compound] which results in decreased expression of DMD mRNA (PMID 38156290)
- [Vehicle Emissions results in increased abundance of the compound] which results in decreased expression of DMD mRNA (PMID 36877189)
- [Air Pollutants results in increased abundance of the compound] which results in increased expression of DMGDH mRNA (PMID 38156290)
- [Air Pollutants results in increased abundance of the compound analog] which results in decreased expression of DMPK mRNA (PMID 38156290)
- [Air Pollutants results in increased abundance of the compound] which results in increased expression of DMPK mRNA (PMID 37586242)
- [Air Pollutants results in increased abundance of the compound] which results in increased expression of DMRTA1 mRNA (PMID 37586242)
- [Air Pollutants results in increased abundance of the compound] which results in increased expression of DMRTA2 mRNA (PMID 38156290)
- [Air Pollutants results in increased abundance of the compound] which results in increased expression of DMTN mRNA (PMID 37586242, 38200189)
- [Vehicle Emissions results in increased abundance of the compound] which results in increased expression of DMXL2 mRNA (PMID 36877189)
- [Air Pollutants results in increased abundance of the compound] which results in decreased expression of DNA2 mRNA (PMID 37586242)
- [[Gasoline co-treated with isobutyl alcohol] results in increased abundance of [the compound co-treated with Polycyclic Aromatic Hydrocarbons]] which results in decreased expression of DNAAF10 mRNA (PMID 29432896)
- 2-methyl-2H-pyrazole-3-carboxylic acid (2-methyl-4-o-tolylazophenyl)amide inhibits the reaction [the compound results in increased expression of DNAAF11 mRNA] (PMID 28655636)
- [Air Pollutants results in increased abundance of the compound] which results in decreased expression of DNAAF2 mRNA (PMID 37586242)
- [Air Pollutants results in increased abundance of the compound analog] which results in decreased expression of DNAAF3 mRNA (PMID 38156290)
- [Air Pollutants results in increased abundance of the compound] which results in decreased expression of DNAAF3 mRNA (PMID 38156290)
- [Air Pollutants results in increased abundance of the compound] which results in increased expression of DNAAF3-AS1 mRNA (PMID 38156290)
- [Air Pollutants results in increased abundance of the compound] which results in decreased expression of DNAAF4 mRNA (PMID 37586242)
- [Air Pollutants results in increased abundance of the compound] which results in decreased expression of DNAAF9 mRNA (PMID 37586242)
- [Air Pollutants results in increased abundance of the compound analog] which results in decreased expression of DNAH11 mRNA (PMID 38156290)
- [Air Pollutants results in increased abundance of the compound] which results in decreased expression of DNAH11 mRNA (PMID 38156290)
- [Vehicle Emissions results in increased abundance of the compound] which results in increased expression of DNAH11 mRNA (PMID 36877189)
- [Air Pollutants results in increased abundance of the compound analog] which results in increased expression of DNAH14 mRNA (PMID 38156290)
- [Air Pollutants results in increased abundance of the compound] which results in increased expression of DNAH14 mRNA (PMID 38156290)
- [Air Pollutants results in increased abundance of the compound] which results in decreased expression of DNAJA1 mRNA (PMID 37586242)
- [[Gasoline co-treated with isobutyl alcohol] results in increased abundance of [the compound co-treated with Polycyclic Aromatic Hydrocarbons]] which results in decreased expression of DNAJA1 mRNA (PMID 29432896)
- [Gasoline results in increased abundance of [the compound co-treated with Polycyclic Aromatic Hydrocarbons]] which results in decreased expression of DNAJA1 mRNA (PMID 29432896)
- oxidized-L-alpha-1-palmitoyl-2-arachidonoyl-sn-glycero-3-phosphorylcholine promotes the reaction [the compound affects the expression of DNAJA1 mRNA] (PMID 17655762)
- the compound promotes the reaction [oxidized-L-alpha-1-palmitoyl-2-arachidonoyl-sn-glycero-3-phosphorylcholine affects the expression of DNAJA1 mRNA] (PMID 17655762)
- [Air Pollutants results in increased abundance of the compound] which results in decreased expression of DNAJA2 mRNA (PMID 37586242)
- oxidized-L-alpha-1-palmitoyl-2-arachidonoyl-sn-glycero-3-phosphorylcholine promotes the reaction [the compound affects the expression of DNAJA2 mRNA] (PMID 17655762)
- the compound promotes the reaction [oxidized-L-alpha-1-palmitoyl-2-arachidonoyl-sn-glycero-3-phosphorylcholine affects the expression of DNAJA2 mRNA] (PMID 17655762)
- [Air Pollutants results in increased abundance of the compound] which results in decreased expression of DNAJA3 mRNA (PMID 37586242)
- [Air Pollutants results in increased abundance of the compound analog] which results in increased expression of DNAJA4 mRNA (PMID 38156290)
- [Air Pollutants results in increased abundance of the compound] which results in increased expression of DNAJA4 mRNA (PMID 38156290)
- oxidized-L-alpha-1-palmitoyl-2-arachidonoyl-sn-glycero-3-phosphorylcholine promotes the reaction [the compound affects the expression of DNAJA4 mRNA] (PMID 17655762)
- the compound promotes the reaction [oxidized-L-alpha-1-palmitoyl-2-arachidonoyl-sn-glycero-3-phosphorylcholine affects the expression of DNAJA4 mRNA] (PMID 17655762)
- oxidized-L-alpha-1-palmitoyl-2-arachidonoyl-sn-glycero-3-phosphorylcholine promotes the reaction [the compound affects the expression of DNAJB1 mRNA] (PMID 17655762)
- the compound promotes the reaction [oxidized-L-alpha-1-palmitoyl-2-arachidonoyl-sn-glycero-3-phosphorylcholine affects the expression of DNAJB1 mRNA] (PMID 17655762)
- oxidized-L-alpha-1-palmitoyl-2-arachidonoyl-sn-glycero-3-phosphorylcholine promotes the reaction [the compound affects the expression of DNAJB11 mRNA] (PMID 17655762)
- the compound promotes the reaction [oxidized-L-alpha-1-palmitoyl-2-arachidonoyl-sn-glycero-3-phosphorylcholine affects the expression of DNAJB11 mRNA] (PMID 17655762)
- [Air Pollutants results in increased abundance of the compound] which results in decreased expression of DNAJB14 mRNA (PMID 37586242)
- oxidized-L-alpha-1-palmitoyl-2-arachidonoyl-sn-glycero-3-phosphorylcholine promotes the reaction [the compound affects the expression of DNAJB2 mRNA] (PMID 17655762)
- the compound promotes the reaction [oxidized-L-alpha-1-palmitoyl-2-arachidonoyl-sn-glycero-3-phosphorylcholine affects the expression of DNAJB2 mRNA] (PMID 17655762)
- [Air Pollutants results in increased abundance of the compound] which results in decreased expression of DNAJB4 mRNA (PMID 37586242)
- oxidized-L-alpha-1-palmitoyl-2-arachidonoyl-sn-glycero-3-phosphorylcholine promotes the reaction [the compound affects the expression of DNAJB4 mRNA] (PMID 17655762)
- the compound promotes the reaction [oxidized-L-alpha-1-palmitoyl-2-arachidonoyl-sn-glycero-3-phosphorylcholine affects the expression of DNAJB4 mRNA] (PMID 17655762)
- [Air Pollutants results in increased abundance of the compound analog] which results in decreased expression of DNAJB5 mRNA (PMID 38156290)
- [[Gasoline co-treated with isobutyl alcohol] results in increased abundance of [the compound co-treated with Polycyclic Aromatic Hydrocarbons]] which results in decreased expression of DNAJB6 mRNA (PMID 29432896)
- [Air Pollutants results in increased abundance of the compound] which results in increased expression of DNAJB8 mRNA (PMID 37586242)
- [Air Pollutants results in increased abundance of the compound analog] which results in increased expression of DNAJB9 mRNA (PMID 38156290)
- [Air Pollutants results in increased abundance of the compound] which results in decreased expression of DNAJB9 mRNA (PMID 37586242)
- [Air Pollutants results in increased abundance of the compound] which results in increased expression of DNAJB9 mRNA (PMID 38156290)
- oxidized-L-alpha-1-palmitoyl-2-arachidonoyl-sn-glycero-3-phosphorylcholine promotes the reaction [the compound affects the expression of DNAJB9 mRNA] (PMID 17655762)
- the compound promotes the reaction [oxidized-L-alpha-1-palmitoyl-2-arachidonoyl-sn-glycero-3-phosphorylcholine affects the expression of DNAJB9 mRNA] (PMID 17655762)
- 2-methyl-2H-pyrazole-3-carboxylic acid (2-methyl-4-o-tolylazophenyl)amide inhibits the reaction [the compound results in decreased expression of DNAJC10 mRNA] (PMID 28655636)
- [Air Pollutants results in increased abundance of the compound] which results in increased expression of DNAJC10 mRNA (PMID 38156290)
- [Air Pollutants results in increased abundance of the compound] which results in decreased expression of DNAJC15 mRNA (PMID 37586242)
- [Air Pollutants results in increased abundance of the compound] which results in decreased expression of DNAJC18 mRNA (PMID 37586242)
- 2-methyl-2H-pyrazole-3-carboxylic acid (2-methyl-4-o-tolylazophenyl)amide inhibits the reaction [the compound results in increased expression of DNAJC19 mRNA] (PMID 28655636)
- [Air Pollutants results in increased abundance of the compound] which results in increased expression of DNAJC2 mRNA (PMID 38156290)
- [Air Pollutants results in increased abundance of the compound] which results in decreased expression of DNAJC24 mRNA (PMID 37586242)
- [Air Pollutants results in increased abundance of the compound] which results in decreased expression of DNAJC25 mRNA (PMID 37586242)
- [Air Pollutants results in increased abundance of the compound] which results in increased expression of DNAJC3 mRNA (PMID 38156290)
- [Air Pollutants results in increased abundance of the compound] which results in increased expression of DNAJC3-DT mRNA (PMID 38156290)
- [Air Pollutants results in increased abundance of the compound] which results in decreased expression of DNAJC4 mRNA (PMID 38156290)
- [Air Pollutants results in increased abundance of the compound] which results in decreased expression of DNAJC6 mRNA (PMID 38156290)
- [Vehicle Emissions results in increased abundance of the compound] which results in increased expression of DNAJC6 mRNA (PMID 36877189)
- 2-methyl-2H-pyrazole-3-carboxylic acid (2-methyl-4-o-tolylazophenyl)amide inhibits the reaction [the compound results in increased expression of DNAJC7 mRNA] (PMID 28655636)
- oxidized-L-alpha-1-palmitoyl-2-arachidonoyl-sn-glycero-3-phosphorylcholine promotes the reaction [the compound affects the expression of DNAJC7 mRNA] (PMID 17655762)
- the compound promotes the reaction [oxidized-L-alpha-1-palmitoyl-2-arachidonoyl-sn-glycero-3-phosphorylcholine affects the expression of DNAJC7 mRNA] (PMID 17655762)
- [[Gasoline co-treated with isobutyl alcohol] results in increased abundance of [the compound co-treated with Polycyclic Aromatic Hydrocarbons]] which results in decreased expression of DNASE1L1 mRNA (PMID 29432896)
- [Air Pollutants results in increased abundance of the compound] which results in increased expression of DNER mRNA (PMID 38156290)
- [Air Pollutants results in increased abundance of the compound] which results in increased expression of DNHD1 mRNA (PMID 38156290)
- [Air Pollutants results in increased abundance of the compound] which results in decreased expression of DNLZ mRNA (PMID 37586242)
- [Air Pollutants results in increased abundance of the compound] which results in increased expression of DNLZ mRNA (PMID 34015297)
- [Air Pollutants results in increased abundance of the compound] which results in decreased expression of DNM1 mRNA (PMID 38156290)
- [Air Pollutants results in increased abundance of the compound] which results in increased expression of DNM1 mRNA (PMID 37586242)
- [Air Pollutants results in increased abundance of the compound] which results in decreased expression of DNM1L mRNA (PMID 37586242)

Compound: Particulate Matter (MeSH D052638)
